MNXR168699: reaction in the MetaNetX namespace

Reaction: N-dodecanoyl-1,2-di-(9Z-octadecenoyl)-sn-glycero-3-phosphoethanolamine + H2O = H(+) + N-dodecanoylethanolamine + 1,2-di-(9Z-octadecenoyl)-sn-glycero-3-phosphate
Mass and charge balanced.

The same reaction in each source database:
- Rhea 45556: N-dodecanoyl-1,2-di-(9Z-octadecenoyl)-sn-glycero-3-phosphoethanolamine + H2O = N-dodecanoylethanolamine + 1,2-di-(9Z-octadecenoyl)-sn-glycero-3-phosphate + H(+)
